runt-related transcription factor 3
KEGG ortholog K09279
Symbol: RUNX3, AML2

## Pathways
  Th1 and Th2 cell differentiation (map04658)
  Epstein-Barr virus infection (map05169)

## Functional classification
  KEGG Orthology (KO) > Brite Hierarchies > Protein families: genetic information processing > Transcription factors
  Transcription factors > Eukaryotic type > beta-Scaffold factors with minor groove contacts > Runt

## Genes in model organisms
  Homo sapiens (human): RUNX3
  Mus musculus (house mouse): Runx3
  Rattus norvegicus (rat): Runx3
  Danio rerio (zebrafish): runx3

## References
  Levanon D et al. AML1, AML2, and AML3, the human members of the runt domain gene-family: cDNA structure, expression, and chromosomal localization. Genomics 23:425-32 (1994) PMID:7835892
